Organism: Bacillus subtilis 168
Source: CoryneRegNet 7

Targets (1):
Operon starting at BSU_03460
  - hxlA (BSU_03460), 3-hexulose-6-phosphate synthase (HPS): site CACCTATTAGTTTGTTGTTTAAACAAACTAACT, experimental (DBTBS), PMID 10572115

Regulon: hxlR regulon
Regulator gene: BSU_03470, positive regulator of hxlAB expression (formaldehyde sensing)
